SMP3 (SGD:S000005675)
GO-CAM causal activity model. Organism: Saccharomyces cerevisiae S288C.

Annotated activities:
- SMP3 has alpha-1,2-mannosyltransferase activity [mutant phenotype: PMID 11356840]
- SMP3 acts in GPI anchor biosynthetic process [mutant phenotype: PMID 11356840]
- SMP3 acts in plasmid maintenance [mutant phenotype: PMID 2005867]
Other statements:
- SMP3 (located in endoplasmic reticulum) [high throughput direct assay: PMID 26928762]